Curated chemical-gene interactions, Comparative Toxicogenomics Database (part 23 of 31)
Organism: Homo sapiens

- [INS protein co-treated with Dexamethasone co-treated with 1-Methyl-3-isobutylxanthine co-treated with the compound co-treated with bisphenol F] results in increased expression of NCSTN mRNA (PMID 28628672)
- [INS protein co-treated with Dexamethasone co-treated with 1-Methyl-3-isobutylxanthine co-treated with the compound co-treated with bisphenol F] results in increased expression of ND2 mRNA (PMID 28628672)
- [INS protein co-treated with Dexamethasone co-treated with 1-Methyl-3-isobutylxanthine co-treated with the compound co-treated with bisphenol F] results in increased expression of ND5 mRNA (PMID 28628672)
- [INS protein co-treated with Dexamethasone co-treated with 1-Methyl-3-isobutylxanthine co-treated with the compound co-treated with bisphenol F] results in increased expression of NDN mRNA (PMID 28628672)
- [INS protein co-treated with Dexamethasone co-treated with 1-Methyl-3-isobutylxanthine co-treated with the compound co-treated with bisphenol F] results in increased expression of NDUFA3 mRNA (PMID 28628672)
- [INS protein co-treated with Dexamethasone co-treated with 1-Methyl-3-isobutylxanthine co-treated with the compound co-treated with bisphenol F] results in increased expression of NDUFAF8 mRNA (PMID 28628672)
- [INS protein co-treated with Dexamethasone co-treated with 1-Methyl-3-isobutylxanthine co-treated with the compound co-treated with bisphenol F] results in increased expression of NDUFB1 mRNA (PMID 28628672)
- [INS protein co-treated with Dexamethasone co-treated with 1-Methyl-3-isobutylxanthine co-treated with the compound co-treated with bisphenol F] results in increased expression of NDUFB2 mRNA (PMID 28628672)
- [INS protein co-treated with Dexamethasone co-treated with 1-Methyl-3-isobutylxanthine co-treated with the compound co-treated with bisphenol F] results in increased expression of NDUFC2 mRNA (PMID 28628672)
- [INS protein co-treated with Dexamethasone co-treated with 1-Methyl-3-isobutylxanthine co-treated with the compound co-treated with bisphenol F] results in increased expression of NDUFS6 mRNA (PMID 28628672)
- [INS protein co-treated with Dexamethasone co-treated with 1-Methyl-3-isobutylxanthine co-treated with the compound co-treated with bisphenol F] results in increased expression of NEDD8 mRNA (PMID 28628672)
- [INS protein co-treated with Dexamethasone co-treated with 1-Methyl-3-isobutylxanthine co-treated with the compound co-treated with bisphenol F] results in increased expression of NFIA mRNA (PMID 28628672)
- [INS protein co-treated with Dexamethasone co-treated with 1-Methyl-3-isobutylxanthine co-treated with the compound co-treated with bisphenol F] results in increased expression of NFKBIA mRNA (PMID 28628672)
- [INS protein co-treated with Dexamethasone co-treated with 1-Methyl-3-isobutylxanthine co-treated with the compound co-treated with bisphenol F] results in increased expression of NFKBIB mRNA (PMID 28628672)
- [INS protein co-treated with Dexamethasone co-treated with 1-Methyl-3-isobutylxanthine co-treated with the compound co-treated with bisphenol F] results in increased expression of NME3 mRNA (PMID 28628672)
- [INS protein co-treated with Dexamethasone co-treated with 1-Methyl-3-isobutylxanthine co-treated with the compound co-treated with bisphenol F] results in increased expression of NOC2L mRNA (PMID 28628672)
- [INS protein co-treated with Dexamethasone co-treated with 1-Methyl-3-isobutylxanthine co-treated with the compound co-treated with bisphenol F] results in increased expression of NONO mRNA (PMID 28628672)
- [INS protein co-treated with Dexamethasone co-treated with 1-Methyl-3-isobutylxanthine co-treated with the compound co-treated with bisphenol F] results in increased expression of NPEPPS mRNA (PMID 28628672)
- [INS protein co-treated with Dexamethasone co-treated with 1-Methyl-3-isobutylxanthine co-treated with the compound co-treated with bisphenol F] results in increased expression of NPR2 mRNA (PMID 28628672)
- [INS protein co-treated with Dexamethasone co-treated with 1-Methyl-3-isobutylxanthine co-treated with the compound co-treated with bisphenol F] results in increased expression of NPTN mRNA (PMID 28628672)
- [INS protein co-treated with Dexamethasone co-treated with 1-Methyl-3-isobutylxanthine co-treated with the compound co-treated with bisphenol F] results in increased expression of NPY4R mRNA (PMID 28628672)
- [INS protein co-treated with Dexamethasone co-treated with 1-Methyl-3-isobutylxanthine co-treated with the compound co-treated with bisphenol F] results in increased expression of NRSN2 mRNA (PMID 28628672)
- [INS protein co-treated with Dexamethasone co-treated with 1-Methyl-3-isobutylxanthine co-treated with the compound co-treated with bisphenol F] results in increased expression of NSD3 mRNA (PMID 28628672)
- [INS protein co-treated with Dexamethasone co-treated with 1-Methyl-3-isobutylxanthine co-treated with the compound co-treated with bisphenol F] results in increased expression of NTHL1 mRNA (PMID 28628672)
- [INS protein co-treated with Dexamethasone co-treated with 1-Methyl-3-isobutylxanthine co-treated with the compound co-treated with bisphenol F] results in increased expression of NTN1 mRNA (PMID 28628672)
- [INS protein co-treated with Dexamethasone co-treated with 1-Methyl-3-isobutylxanthine co-treated with the compound co-treated with bisphenol F] results in increased expression of NTRK2 mRNA (PMID 28628672)
- [INS protein co-treated with Dexamethasone co-treated with 1-Methyl-3-isobutylxanthine co-treated with the compound co-treated with bisphenol F] results in increased expression of NUDT3 mRNA (PMID 28628672)
- [INS protein co-treated with Dexamethasone co-treated with 1-Methyl-3-isobutylxanthine co-treated with the compound co-treated with bisphenol F] results in increased expression of NUDT4 mRNA (PMID 28628672)
- [INS protein co-treated with Dexamethasone co-treated with 1-Methyl-3-isobutylxanthine co-treated with the compound co-treated with bisphenol F] results in increased expression of NUP50 mRNA (PMID 28628672)
- [INS protein co-treated with Dexamethasone co-treated with 1-Methyl-3-isobutylxanthine co-treated with the compound co-treated with bisphenol F] results in increased expression of NUP98 mRNA (PMID 28628672)
- [INS protein co-treated with Dexamethasone co-treated with 1-Methyl-3-isobutylxanthine co-treated with the compound co-treated with bisphenol F] results in increased expression of OIP5-AS1 mRNA (PMID 28628672)
- [INS protein co-treated with Dexamethasone co-treated with 1-Methyl-3-isobutylxanthine co-treated with the compound co-treated with bisphenol F] results in increased expression of OLFML1 mRNA (PMID 28628672)
- [INS protein co-treated with Dexamethasone co-treated with 1-Methyl-3-isobutylxanthine co-treated with the compound co-treated with bisphenol F] results in increased expression of OLFML3 mRNA (PMID 28628672)
- [INS protein co-treated with Dexamethasone co-treated with 1-Methyl-3-isobutylxanthine co-treated with the compound co-treated with bisphenol F] results in increased expression of OR7E13P mRNA (PMID 28628672)
- [INS protein co-treated with Dexamethasone co-treated with 1-Methyl-3-isobutylxanthine co-treated with the compound co-treated with bisphenol F] results in increased expression of ORAI1 mRNA (PMID 28628672)
- [INS protein co-treated with Dexamethasone co-treated with 1-Methyl-3-isobutylxanthine co-treated with the compound co-treated with bisphenol F] results in increased expression of OSER1 mRNA (PMID 28628672)
- [INS protein co-treated with Dexamethasone co-treated with 1-Methyl-3-isobutylxanthine co-treated with the compound co-treated with bisphenol F] results in increased expression of OST4 mRNA (PMID 28628672)
- [INS protein co-treated with Dexamethasone co-treated with 1-Methyl-3-isobutylxanthine co-treated with the compound co-treated with bisphenol F] results in increased expression of OTUB2 mRNA (PMID 28628672)
- [INS protein co-treated with Dexamethasone co-treated with 1-Methyl-3-isobutylxanthine co-treated with the compound co-treated with bisphenol F] results in increased expression of PAIP2B mRNA (PMID 28628672)
- [INS protein co-treated with Dexamethasone co-treated with 1-Methyl-3-isobutylxanthine co-treated with the compound co-treated with bisphenol F] results in increased expression of PALD1 mRNA (PMID 28628672)
- [INS protein co-treated with Dexamethasone co-treated with 1-Methyl-3-isobutylxanthine co-treated with the compound co-treated with bisphenol F] results in increased expression of PAPOLG mRNA (PMID 28628672)
- [INS protein co-treated with Dexamethasone co-treated with 1-Methyl-3-isobutylxanthine co-treated with the compound co-treated with bisphenol F] results in increased expression of PARN mRNA (PMID 28628672)
- [INS protein co-treated with Dexamethasone co-treated with 1-Methyl-3-isobutylxanthine co-treated with the compound co-treated with bisphenol F] results in increased expression of PAX7 mRNA (PMID 28628672)
- [INS protein co-treated with Dexamethasone co-treated with 1-Methyl-3-isobutylxanthine co-treated with the compound co-treated with bisphenol F] results in increased expression of PAXX mRNA (PMID 28628672)
- [INS protein co-treated with Dexamethasone co-treated with 1-Methyl-3-isobutylxanthine co-treated with the compound co-treated with bisphenol F] results in increased expression of PBX3 mRNA (PMID 28628672)
- [INS protein co-treated with Dexamethasone co-treated with 1-Methyl-3-isobutylxanthine co-treated with the compound co-treated with bisphenol F] results in increased expression of PDCL mRNA (PMID 28628672)
- [INS protein co-treated with Dexamethasone co-treated with 1-Methyl-3-isobutylxanthine co-treated with the compound co-treated with bisphenol F] results in increased expression of PDGFA mRNA (PMID 28628672)
- [INS protein co-treated with Dexamethasone co-treated with 1-Methyl-3-isobutylxanthine co-treated with the compound co-treated with bisphenol F] results in increased expression of PDGFRA mRNA (PMID 28628672)
- [INS protein co-treated with Dexamethasone co-treated with 1-Methyl-3-isobutylxanthine co-treated with the compound co-treated with bisphenol F] results in increased expression of PDIA4 mRNA (PMID 28628672)
- [INS protein co-treated with Dexamethasone co-treated with 1-Methyl-3-isobutylxanthine co-treated with the compound co-treated with bisphenol F] results in increased expression of PDLIM1 mRNA (PMID 28628672)
- [INS protein co-treated with Dexamethasone co-treated with 1-Methyl-3-isobutylxanthine co-treated with the compound co-treated with bisphenol F] results in increased expression of PDPN mRNA (PMID 28628672)
- [INS protein co-treated with Dexamethasone co-treated with 1-Methyl-3-isobutylxanthine co-treated with the compound co-treated with bisphenol F] results in increased expression of PEA15 mRNA (PMID 28628672)
- [INS protein co-treated with Dexamethasone co-treated with 1-Methyl-3-isobutylxanthine co-treated with the compound co-treated with bisphenol F] results in increased expression of PEX13 mRNA (PMID 28628672)
- [INS protein co-treated with Dexamethasone co-treated with 1-Methyl-3-isobutylxanthine co-treated with the compound co-treated with bisphenol F] results in increased expression of PFDN2 mRNA (PMID 28628672)
- [INS protein co-treated with Dexamethasone co-treated with 1-Methyl-3-isobutylxanthine co-treated with the compound co-treated with bisphenol F] results in increased expression of PHF11 mRNA (PMID 28628672)
- [INS protein co-treated with Dexamethasone co-treated with 1-Methyl-3-isobutylxanthine co-treated with the compound co-treated with bisphenol F] results in increased expression of PHF1 mRNA (PMID 28628672)
- [INS protein co-treated with Dexamethasone co-treated with 1-Methyl-3-isobutylxanthine co-treated with the compound co-treated with bisphenol F] results in increased expression of PIGG mRNA (PMID 28628672)
- [INS protein co-treated with Dexamethasone co-treated with 1-Methyl-3-isobutylxanthine co-treated with the compound co-treated with bisphenol F] results in increased expression of PIGQ mRNA (PMID 28628672)
- [INS protein co-treated with Dexamethasone co-treated with 1-Methyl-3-isobutylxanthine co-treated with the compound co-treated with bisphenol F] results in increased expression of PIK3C3 mRNA (PMID 28628672)
- [INS protein co-treated with Dexamethasone co-treated with 1-Methyl-3-isobutylxanthine co-treated with the compound co-treated with bisphenol F] results in increased expression of PIR mRNA (PMID 28628672)
- [INS protein co-treated with Dexamethasone co-treated with 1-Methyl-3-isobutylxanthine co-treated with the compound co-treated with bisphenol F] results in increased expression of PKM mRNA (PMID 28628672)
- [INS protein co-treated with Dexamethasone co-treated with 1-Methyl-3-isobutylxanthine co-treated with the compound co-treated with bisphenol F] results in increased expression of PLAAT3 mRNA (PMID 28628672)
- [INS protein co-treated with Dexamethasone co-treated with 1-Methyl-3-isobutylxanthine co-treated with the compound co-treated with bisphenol F] results in increased expression of PLAAT4 mRNA (PMID 28628672)
- [INS protein co-treated with Dexamethasone co-treated with 1-Methyl-3-isobutylxanthine co-treated with the compound co-treated with bisphenol F] results in increased expression of PLAU mRNA (PMID 28628672)
- [INS protein co-treated with Dexamethasone co-treated with 1-Methyl-3-isobutylxanthine co-treated with the compound co-treated with bisphenol F] results in increased expression of PLBD2 mRNA (PMID 28628672)
- [INS protein co-treated with Dexamethasone co-treated with 1-Methyl-3-isobutylxanthine co-treated with the compound co-treated with bisphenol F] results in increased expression of PLD3 mRNA (PMID 28628672)
- [INS protein co-treated with Dexamethasone co-treated with 1-Methyl-3-isobutylxanthine co-treated with the compound co-treated with bisphenol F] results in increased expression of PLEKHA5 mRNA (PMID 28628672)
- [INS protein co-treated with Dexamethasone co-treated with 1-Methyl-3-isobutylxanthine co-treated with the compound co-treated with bisphenol F] results in increased expression of PLEKHF1 mRNA (PMID 28628672)
- [INS protein co-treated with Dexamethasone co-treated with 1-Methyl-3-isobutylxanthine co-treated with the compound co-treated with bisphenol F] results in increased expression of PLPPR2 mRNA (PMID 28628672)
- [INS protein co-treated with Dexamethasone co-treated with 1-Methyl-3-isobutylxanthine co-treated with the compound co-treated with bisphenol F] results in increased expression of PNRC2 mRNA (PMID 28628672)
- [INS protein co-treated with Dexamethasone co-treated with 1-Methyl-3-isobutylxanthine co-treated with the compound co-treated with bisphenol F] results in increased expression of POGLUT1 mRNA (PMID 28628672)
- [INS protein co-treated with Dexamethasone co-treated with 1-Methyl-3-isobutylxanthine co-treated with the compound co-treated with bisphenol F] results in increased expression of POGLUT2 mRNA (PMID 28628672)
- [INS protein co-treated with Dexamethasone co-treated with 1-Methyl-3-isobutylxanthine co-treated with the compound co-treated with bisphenol F] results in increased expression of POGZ mRNA (PMID 28628672)
- [INS protein co-treated with Dexamethasone co-treated with 1-Methyl-3-isobutylxanthine co-treated with the compound co-treated with bisphenol F] results in increased expression of POLA1 mRNA (PMID 28628672)
- [INS protein co-treated with Dexamethasone co-treated with 1-Methyl-3-isobutylxanthine co-treated with the compound co-treated with bisphenol F] results in increased expression of POLD3 mRNA (PMID 28628672)
- [INS protein co-treated with Dexamethasone co-treated with 1-Methyl-3-isobutylxanthine co-treated with the compound co-treated with bisphenol F] results in increased expression of POLR2I mRNA (PMID 28628672)
- [INS protein co-treated with Dexamethasone co-treated with 1-Methyl-3-isobutylxanthine co-treated with the compound co-treated with bisphenol F] results in increased expression of POLR2J2 mRNA (PMID 28628672)
- [INS protein co-treated with Dexamethasone co-treated with 1-Methyl-3-isobutylxanthine co-treated with the compound co-treated with bisphenol F] results in increased expression of POLR3GL mRNA (PMID 28628672)
- [INS protein co-treated with Dexamethasone co-treated with 1-Methyl-3-isobutylxanthine co-treated with the compound co-treated with bisphenol F] results in increased expression of POMGNT2 mRNA (PMID 28628672)
- [INS protein co-treated with Dexamethasone co-treated with 1-Methyl-3-isobutylxanthine co-treated with the compound co-treated with bisphenol F] results in increased expression of PPIC mRNA (PMID 28628672)
- [INS protein co-treated with Dexamethasone co-treated with 1-Methyl-3-isobutylxanthine co-treated with the compound co-treated with bisphenol F] results in increased expression of PPM1D mRNA (PMID 28628672)
- [INS protein co-treated with Dexamethasone co-treated with 1-Methyl-3-isobutylxanthine co-treated with the compound co-treated with bisphenol F] results in increased expression of PPM1M mRNA (PMID 28628672)
- [INS protein co-treated with Dexamethasone co-treated with 1-Methyl-3-isobutylxanthine co-treated with the compound co-treated with bisphenol F] results in increased expression of PPP1R14B mRNA (PMID 28628672)
- [INS protein co-treated with Dexamethasone co-treated with 1-Methyl-3-isobutylxanthine co-treated with the compound co-treated with bisphenol F] results in increased expression of PPP1R18 mRNA (PMID 28628672)
- [INS protein co-treated with Dexamethasone co-treated with 1-Methyl-3-isobutylxanthine co-treated with the compound co-treated with bisphenol F] results in increased expression of PPP1R2 mRNA (PMID 28628672)
- [INS protein co-treated with Dexamethasone co-treated with 1-Methyl-3-isobutylxanthine co-treated with the compound co-treated with bisphenol F] results in increased expression of PRDM11 mRNA (PMID 28628672)
- [INS protein co-treated with Dexamethasone co-treated with 1-Methyl-3-isobutylxanthine co-treated with the compound co-treated with bisphenol F] results in increased expression of PRICKLE2 mRNA (PMID 28628672)
- [INS protein co-treated with Dexamethasone co-treated with 1-Methyl-3-isobutylxanthine co-treated with the compound co-treated with bisphenol F] results in increased expression of PRIM2 mRNA (PMID 28628672)
- [INS protein co-treated with Dexamethasone co-treated with 1-Methyl-3-isobutylxanthine co-treated with the compound co-treated with bisphenol F] results in increased expression of PRKG1 mRNA (PMID 28628672)
- [INS protein co-treated with Dexamethasone co-treated with 1-Methyl-3-isobutylxanthine co-treated with the compound co-treated with bisphenol F] results in increased expression of PROCR mRNA (PMID 28628672)
- [INS protein co-treated with Dexamethasone co-treated with 1-Methyl-3-isobutylxanthine co-treated with the compound co-treated with bisphenol F] results in increased expression of PRPF40B mRNA (PMID 28628672)
- [INS protein co-treated with Dexamethasone co-treated with 1-Methyl-3-isobutylxanthine co-treated with the compound co-treated with bisphenol F] results in increased expression of PSKH1 mRNA (PMID 28628672)
- [INS protein co-treated with Dexamethasone co-treated with 1-Methyl-3-isobutylxanthine co-treated with the compound co-treated with bisphenol F] results in increased expression of PSMA1 mRNA (PMID 28628672)
- [INS protein co-treated with Dexamethasone co-treated with 1-Methyl-3-isobutylxanthine co-treated with the compound co-treated with bisphenol F] results in increased expression of PSMA2 mRNA (PMID 28628672)
- [INS protein co-treated with Dexamethasone co-treated with 1-Methyl-3-isobutylxanthine co-treated with the compound co-treated with bisphenol F] results in increased expression of PSMB1 mRNA (PMID 28628672)
- [INS protein co-treated with Dexamethasone co-treated with 1-Methyl-3-isobutylxanthine co-treated with the compound co-treated with bisphenol F] results in increased expression of PSMD7 mRNA (PMID 28628672)
- [INS protein co-treated with Dexamethasone co-treated with 1-Methyl-3-isobutylxanthine co-treated with the compound co-treated with bisphenol F] results in increased expression of PTBP3 mRNA (PMID 28628672)
- [INS protein co-treated with Dexamethasone co-treated with 1-Methyl-3-isobutylxanthine co-treated with the compound co-treated with bisphenol F] results in increased expression of PTEN mRNA (PMID 28628672)
- [INS protein co-treated with Dexamethasone co-treated with 1-Methyl-3-isobutylxanthine co-treated with the compound co-treated with bisphenol F] results in increased expression of PTGIR mRNA (PMID 28628672)
- [INS protein co-treated with Dexamethasone co-treated with 1-Methyl-3-isobutylxanthine co-treated with the compound co-treated with bisphenol F] results in increased expression of PTMA mRNA (PMID 28628672)
- [INS protein co-treated with Dexamethasone co-treated with 1-Methyl-3-isobutylxanthine co-treated with the compound co-treated with bisphenol F] results in increased expression of PTPN18 mRNA (PMID 28628672)
- [INS protein co-treated with Dexamethasone co-treated with 1-Methyl-3-isobutylxanthine co-treated with the compound co-treated with bisphenol F] results in increased expression of PUM2 mRNA (PMID 28628672)
- [INS protein co-treated with Dexamethasone co-treated with 1-Methyl-3-isobutylxanthine co-treated with the compound co-treated with bisphenol F] results in increased expression of PUM3 mRNA (PMID 28628672)
- [INS protein co-treated with Dexamethasone co-treated with 1-Methyl-3-isobutylxanthine co-treated with the compound co-treated with bisphenol F] results in increased expression of PXYLP1 mRNA (PMID 28628672)
- [INS protein co-treated with Dexamethasone co-treated with 1-Methyl-3-isobutylxanthine co-treated with the compound co-treated with bisphenol F] results in increased expression of R3HDM2 mRNA (PMID 28628672)
- [INS protein co-treated with Dexamethasone co-treated with 1-Methyl-3-isobutylxanthine co-treated with the compound co-treated with bisphenol F] results in increased expression of RAB4B mRNA (PMID 28628672)
- [INS protein co-treated with Dexamethasone co-treated with 1-Methyl-3-isobutylxanthine co-treated with the compound co-treated with bisphenol F] results in increased expression of RAB5B mRNA (PMID 28628672)
- [INS protein co-treated with Dexamethasone co-treated with 1-Methyl-3-isobutylxanthine co-treated with the compound co-treated with bisphenol F] results in increased expression of RAB6A mRNA (PMID 28628672)
- [INS protein co-treated with Dexamethasone co-treated with 1-Methyl-3-isobutylxanthine co-treated with the compound co-treated with bisphenol F] results in increased expression of RABL2A mRNA (PMID 28628672)
- [INS protein co-treated with Dexamethasone co-treated with 1-Methyl-3-isobutylxanthine co-treated with the compound co-treated with bisphenol F] results in increased expression of RALBP1 mRNA (PMID 28628672)
- [INS protein co-treated with Dexamethasone co-treated with 1-Methyl-3-isobutylxanthine co-treated with the compound co-treated with bisphenol F] results in increased expression of RARA mRNA (PMID 28628672)
- [INS protein co-treated with Dexamethasone co-treated with 1-Methyl-3-isobutylxanthine co-treated with the compound co-treated with bisphenol F] results in increased expression of RASAL1 mRNA (PMID 28628672)
- [INS protein co-treated with Dexamethasone co-treated with 1-Methyl-3-isobutylxanthine co-treated with the compound co-treated with bisphenol F] results in increased expression of RASD1 mRNA (PMID 28628672)
- [INS protein co-treated with Dexamethasone co-treated with 1-Methyl-3-isobutylxanthine co-treated with the compound co-treated with bisphenol F] results in increased expression of RASL11A mRNA (PMID 28628672)
- [INS protein co-treated with Dexamethasone co-treated with 1-Methyl-3-isobutylxanthine co-treated with the compound co-treated with bisphenol F] results in increased expression of RASSF4 mRNA (PMID 28628672)
- [INS protein co-treated with Dexamethasone co-treated with 1-Methyl-3-isobutylxanthine co-treated with the compound co-treated with bisphenol F] results in increased expression of RBBP4 mRNA (PMID 28628672)
- [INS protein co-treated with Dexamethasone co-treated with 1-Methyl-3-isobutylxanthine co-treated with the compound co-treated with bisphenol F] results in increased expression of RBCK1 mRNA (PMID 28628672)
- [INS protein co-treated with Dexamethasone co-treated with 1-Methyl-3-isobutylxanthine co-treated with the compound co-treated with bisphenol F] results in increased expression of RBM45 mRNA (PMID 28628672)
- [INS protein co-treated with Dexamethasone co-treated with 1-Methyl-3-isobutylxanthine co-treated with the compound co-treated with bisphenol F] results in increased expression of RBPMS mRNA (PMID 28628672)
- [INS protein co-treated with Dexamethasone co-treated with 1-Methyl-3-isobutylxanthine co-treated with the compound co-treated with bisphenol F] results in increased expression of RCOR3 mRNA (PMID 28628672)
- [INS protein co-treated with Dexamethasone co-treated with 1-Methyl-3-isobutylxanthine co-treated with the compound co-treated with bisphenol F] results in increased expression of RECK mRNA (PMID 28628672)
- [INS protein co-treated with Dexamethasone co-treated with 1-Methyl-3-isobutylxanthine co-treated with the compound co-treated with bisphenol F] results in increased expression of RETNLB mRNA (PMID 28628672)
- [INS protein co-treated with Dexamethasone co-treated with 1-Methyl-3-isobutylxanthine co-treated with the compound co-treated with bisphenol F] results in increased expression of REX1BD mRNA (PMID 28628672)
- [INS protein co-treated with Dexamethasone co-treated with 1-Methyl-3-isobutylxanthine co-treated with the compound co-treated with bisphenol F] results in increased expression of RFESD mRNA (PMID 28628672)
- [INS protein co-treated with Dexamethasone co-treated with 1-Methyl-3-isobutylxanthine co-treated with the compound co-treated with bisphenol F] results in increased expression of RFFL mRNA (PMID 28628672)
- [INS protein co-treated with Dexamethasone co-treated with 1-Methyl-3-isobutylxanthine co-treated with the compound co-treated with bisphenol F] results in increased expression of RFNG mRNA (PMID 28628672)
- [INS protein co-treated with Dexamethasone co-treated with 1-Methyl-3-isobutylxanthine co-treated with the compound co-treated with bisphenol F] results in increased expression of RGMA mRNA (PMID 28628672)
- [INS protein co-treated with Dexamethasone co-treated with 1-Methyl-3-isobutylxanthine co-treated with the compound co-treated with bisphenol F] results in increased expression of RGPD6 mRNA (PMID 28628672)
- [INS protein co-treated with Dexamethasone co-treated with 1-Methyl-3-isobutylxanthine co-treated with the compound co-treated with bisphenol F] results in increased expression of RHOA mRNA (PMID 28628672)
- [INS protein co-treated with Dexamethasone co-treated with 1-Methyl-3-isobutylxanthine co-treated with the compound co-treated with bisphenol F] results in increased expression of RIOK2 mRNA (PMID 28628672)
- [INS protein co-treated with Dexamethasone co-treated with 1-Methyl-3-isobutylxanthine co-treated with the compound co-treated with bisphenol F] results in increased expression of RIOX1 mRNA (PMID 28628672)
- [INS protein co-treated with Dexamethasone co-treated with 1-Methyl-3-isobutylxanthine co-treated with the compound co-treated with bisphenol F] results in increased expression of RMDN1 mRNA (PMID 28628672)
- [INS protein co-treated with Dexamethasone co-treated with 1-Methyl-3-isobutylxanthine co-treated with the compound co-treated with bisphenol F] results in increased expression of RMI1 mRNA (PMID 28628672)
- [INS protein co-treated with Dexamethasone co-treated with 1-Methyl-3-isobutylxanthine co-treated with the compound co-treated with bisphenol F] results in increased expression of RNF130 mRNA (PMID 28628672)
- [INS protein co-treated with Dexamethasone co-treated with 1-Methyl-3-isobutylxanthine co-treated with the compound co-treated with bisphenol F] results in increased expression of RNF145 mRNA (PMID 28628672)
- [INS protein co-treated with Dexamethasone co-treated with 1-Methyl-3-isobutylxanthine co-treated with the compound co-treated with bisphenol F] results in increased expression of RNF167 mRNA (PMID 28628672)
- [INS protein co-treated with Dexamethasone co-treated with 1-Methyl-3-isobutylxanthine co-treated with the compound co-treated with bisphenol F] results in increased expression of RNF215 mRNA (PMID 28628672)
- [INS protein co-treated with Dexamethasone co-treated with 1-Methyl-3-isobutylxanthine co-treated with the compound co-treated with bisphenol F] results in increased expression of RNF26 mRNA (PMID 28628672)
- [INS protein co-treated with Dexamethasone co-treated with 1-Methyl-3-isobutylxanthine co-treated with the compound co-treated with bisphenol F] results in increased expression of ROCK2 mRNA (PMID 28628672)
- [INS protein co-treated with Dexamethasone co-treated with 1-Methyl-3-isobutylxanthine co-treated with the compound co-treated with bisphenol F] results in increased expression of ROM1 mRNA (PMID 28628672)
- [INS protein co-treated with Dexamethasone co-treated with 1-Methyl-3-isobutylxanthine co-treated with the compound co-treated with bisphenol F] results in increased expression of ROMO1 mRNA (PMID 28628672)
- [INS protein co-treated with Dexamethasone co-treated with 1-Methyl-3-isobutylxanthine co-treated with the compound co-treated with bisphenol F] results in increased expression of ROR1 mRNA (PMID 28628672)
- [INS protein co-treated with Dexamethasone co-treated with 1-Methyl-3-isobutylxanthine co-treated with the compound co-treated with bisphenol F] results in increased expression of RPA2 mRNA (PMID 28628672)

Compound: Indomethacin (MeSH D007213)
